Morf4l1 (MGI:MGI:1096551)
GO-CAM causal activity model. Organism: Mus musculus.

Annotated activities:
- Morf4l1 has chromatin binding; input Hba-a1 [PMID 15367658]
- Morf4l1 acts causally upstream of or within cell population proliferation (occurs in embryo; acts on population of fibroblast) [PMID 15798182]
- Morf4l1 acts causally upstream of or within cell population proliferation (occurs in forebrain) [PMID 15798182]
- Morf4l1 acts causally upstream of or within chromatin remodeling [PMID 11290425]
- Morf4l1 has protein binding; input Mrfap1 [PMID 15367658]